References for The Clathrin (Clathrin) Family (TC 8.A.137)

Booth, D.G., F.E. Hood, I.A. Prior, and S.J. Royle. (2011). A TACC3/ch-TOG/clathrin complex stabilises kinetochore fibres by inter-microtubule bridging. EMBO. J. 30: 906-919.
Cheeseman, L.P., E.F. Harry, A.D. McAinsh, I.A. Prior, and S.J. Royle. (2013). Specific removal of TACC3-ch-TOG-clathrin at metaphase deregulates kinetochore fiber tension. J Cell Sci 126: 2102-2113.
Kalthoff, C., S. Groos, R. Kohl, S. Mahrhold, and E.J. Ungewickell. (2002). Clint: a novel clathrin-binding ENTH-domain protein at the Golgi. Mol. Biol. Cell 13: 4060-4073.
Mills, I.G., G.J. Praefcke, Y. Vallis, B.J. Peter, L.E. Olesen, J.L. Gallop, P.J. Butler, P.R. Evans, and H.T. McMahon. (2003). EpsinR: an AP1/clathrin interacting protein involved in vesicle trafficking. J. Cell Biol. 160: 213-222.
Munthe, E., C. Raiborg, H. Stenmark, and E.M. Wenzel. (2020). Clathrin regulates Wnt/β-catenin signaling by affecting Golgi to plasma membrane transport of transmembrane proteins. J Cell Sci. [Epub: Ahead of Print]
Ravikumar, B., K. Moreau, L. Jahreiss, C. Puri, and D.C. Rubinsztein. (2010). Plasma membrane contributes to the formation of pre-autophagosomal structures. Nat. Cell Biol. 12: 747-757.
Royle, S.J. and L. Lagnado. (2006). Trimerisation is important for the function of clathrin at the mitotic spindle. J Cell Sci 119: 4071-4078.
Royle, S.J., N.A. Bright, and L. Lagnado. (2005). Clathrin is required for the function of the mitotic spindle. Nature 434: 1152-1157.